RGS4 (Homo sapiens): relations recorded in Comparative Toxicogenomics Database
This database curates links between chemicals and genes. Its gene-to-gene pairs are inferred by rule, often only because both genes are linked to the same chemical, so the cited papers may not show a direct effect.

RGS4 changes the state of MAPK1 [PMID 18977218]; MAPK3 [PMID 18977218].
RGS4 has its expression controlled by ESR1 [PMID 19059307]; ESR2 [PMID 19059307]; NOG [PMID 27188386].
RGS4 is affected by (-)-epigallocatechin 3-gallate [PMID 22079256]; 17beta-estradiol [PMID 17404688]; 2-methylcholine [PMID 21179406]; 6alpha-methylprednisolone [PMID 19192274]; CGP 52608 [PMID 28238834]; Dasatinib [PMID 20579391]; Delta(9)-tetrahydrocannabinol [PMID 29691375]; Didecyldimethylammonium [PMID 32763356]; N(alpha)-methyl-L-tryptophan [PMID 31054353]; Phosphorus [PMID 17715259]; S-(1,2-dichlorovinyl)-L-cysteine [PMID 35811015]; aflatoxin B1 [PMID 22100608, 33354967]; all-trans-retinoic acid [PMID 20530235, 21934132]; aristolochic acid A [PMID 33212167]; azathioprine [PMID 19192274]; benzo[a]pyrene [PMID 27901495, 32234424]; bisphenol A [PMID 26364221, 29275510, 37105096]; butan-1-ol [PMID 29432896]; cadmium atom [PMID 21172416]; chromium(6+) [PMID 30690063]; cisplatin [PMID 19561079, 21858171]; cobalt dichloride [PMID 19320972]; crocidolite asbestos [PMID 17331233]; curcumin [PMID 21594647]; cytarabine [PMID 21198554].
RGS4 is affected by deoxynivalenol [PMID 31863870]; diclofenac [PMID 19192274]; dioxygen [PMID 26516004]; diquat [PMID 21172416]; dorsomorphin [PMID 27188386]; doxorubicin [PMID 28608983, 29803840]; formaldehyde [PMID 28937961]; lipopolysaccharide [PMID 35811015]; lithium chloride [PMID 15711924]; methotrexate [PMID 17400583, 19192274]; methylarsonous acid [PMID 23487506]; methylisothiazolinone [PMID 31629900]; methylmercury chloride [PMID 23179753]; mono(2-ethylhexyl) phthalate [PMID 36695872]; oxaliplatin [PMID 17762391]; paracetamol [PMID 26690555]; phenobarbital [PMID 19159669]; piroxicam [PMID 19192274, 21858171]; potassium chromate [PMID 22079256, 22714537]; prednisolone [PMID 19192274]; progesterone [PMID 17404688, 20864642, 21795739]; raloxifene hydrochloride [PMID 19059307]; sarin [PMID 19522546]; sodium arsenite [PMID 25493608, 29361514]; sodium aurothiomalate [PMID 19192274].
RGS4 is affected by tamoxifen [PMID 14699072, 19059307]; temozolomide [PMID 31758290]; troglitazone [PMID 19140230, 28973697]; tunicamycin [PMID 22378314]; valproic acid [PMID 23179753, 23665938, 24383497, 24935251, 25979313, 26272509 and 3 more]; vorinostat [PMID 27188386].
RGS4 is in a complex with RORA.